oxidized coenzyme F420-7 (cpd31861) in ModelSEED biochemistry

formula C54H62N10O33P, charge -9, mass 1409.097; SMILES C[C@H](OP(=O)([O-])OC[C@@H](O)[C@@H](O)[C@@H](O)Cn1c2nc(=O)[nH]c(=O)c-2cc2ccc(O)cc21)C(=O)N[C@@H](CCC(=O)N[C@@H](CCC(=O)N[C@@H](CCC(=O)N[C@@H](CCC(=O)N[C@@H](CCC(=O)N[C@@H](CCC(=O)N[C@@H](CCC(=O)[O-])C(=O)[O-])C(=O)[O-])C(=O)[O-])C(=O)[O-])C(=O)[O-])C(=O)[O-])C(=O)[O-]; InChIKey HVMYWCDNENPBJN-VVWODWFVSA-E

Synonyms: oxidized factor 420-7; oxidized factor F420-7

MetaCyc CPD-19651

Formed in:
- L-Glutamate + GTP + oxidized coenzyme F420-6 <=> Phosphate + GDP + H+ + oxidized coenzyme F420-7 (rxn58661)
Consumed in:
- L-Glutamate + GTP + oxidized coenzyme F420-7 <=> Phosphate + GDP + H+ + oxidized coenzyme F420-8 (rxn59797)